Rho GTPase-activating protein 42
KEGG ortholog K20651
Symbol: ARHGAP42, GRAF3

Functional classification
* KEGG Orthology (KO) > Brite Hierarchies > Protein families: genetic information processing > Membrane trafficking
* Membrane trafficking > Others > Rho GTPase associated proteins > Rho GTPase-activating proteins

Genes in model organisms
* Homo sapiens (human): ARHGAP42
* Mus musculus (house mouse): Arhgap42
* Rattus norvegicus (rat): Arhgap42
* Danio rerio (zebrafish): arhgap42a, arhgap42b

Cross-references
* GO: 0005096

References
* Bai X et al. The smooth muscle-selective RhoGAP GRAF3 is a critical regulator of vascular tone and hypertension. Nat Commun 4:2910 (2013) PMID:24335996
